benzeneseleninic acid
Mus musculus, Comparative Toxicogenomics Database, MeSH C101202

Benzeneseleninic acid results in decreased activity of protein:
- Xpa (PMID 15265038)
